Regulator: NFKB (part 1 of 7)
Species: Homo sapiens
Database: CollecTRI2
Regulator class: DNA-binding transcription factor
Content: signed links from curated resources and from text mining of abstracts (ExTRI2); counts in brackets are statements of an increase or a decrease

Activated targets (1747):
- MYOZ2: ExTRI2, Pavlidis2021 (2 up, 0 down); PMID 17341303
- OASL: ExTRI2; PMID 29959281
- SLFN11: ExTRI2; PMID 37215993
- TREX1: ExTRI2; PMID 24598055
- MMP7: ExTRI2 (10 up, 1 down); PMID 29249801, 31466523, 28333147, 31299935, 18397859, 26116564, 29731961, 26553362 and 3 more
- SYK: ExTRI2 (5 up, 0 down); PMID 15501956, 31174059, 28502904, 10574981, 29574093, 30713566, 23220195
- CARD10: ExTRI2; PMID 34190011, 24985472
- CD79A: ExTRI2 (2 up, 0 down); PMID 11369700, 21985363, 32616919
- ADAMTS7: ExTRI2 (3 up, 0 down); PMID 27516213, 23928557
- OGA: ExTRI2; PMID 34384759
- TNFRSF10A: ExTRI2, TRRUST, GEREDB, DoRothEA_A (13 up, 1 down); PMID 21243522, 12615723, 25012503, 18421578, 21376459, 16024638, 29432906, 10594023 and 5 more
- EGR3: ExTRI2 (4 up, 0 down); PMID 23485457, 33011290, 34038062
- GNS: ExTRI2; PMID 30189394
- TRPC5: ExTRI2; PMID 31938299
- GSTP1: ExTRI2, TRRUST, DoRothEA_A (8 up, 0 down); PMID 15013838, 14555224, 20387634, 25271104, 15313425
- CD55: ExTRI2 (11 up, 1 down); PMID 37249005, 23152895, 36741376, 14511240, 11564806, 22293503, 18579524
- DRD2: ExTRI2, TRRUST, NTNU Curated (4 up, 0 down); PMID 17317773, 18354387, 11818506, 17869311, 22232965, 17960767, 30114693
- CCN3: ExTRI2; PMID 31545412
- CAMP: ExTRI2 (16 up, 0 down); PMID 28872665, 23856934, 19439978, 33810460, 23230267, 29672953, 26113114, 33509002 and 3 more
- GLI1: ExTRI2 (3 up, 0 down); PMID 25252859, 27877222, 22809693, 23548480, 35805202, 31949572
- PLEK: ExTRI2 (2 up, 1 down); PMID 15047827, 12729920, 11319715
- ITGAM: ExTRI2 (5 up, 0 down); PMID 8566054, 34884889, 15563689, 23646923, 9024987, 23152895, 9566710, 25481858 and 1 more
- TACSTD2: ExTRI2 (2 up, 0 down); PMID 33705682
- ADAMTS13: NTNU Curated (2 up, 0 down); PMID 23212617
- ROBO4: ExTRI2 (2 up, 0 down); PMID 32238717, 28381804
- NORAD (non-coding RNA activated by DNA damage): ExTRI2; PMID 35412486
- WNT5A: ExTRI2 (22 up, 2 down); PMID 26462870, 29973222, 22485170, 25303486, 21035559, 26624524, 25022753, 16601243 and 10 more
- CD86: ExTRI2, TRRUST, TFactS, GEREDB, DoRothEA_A (49 up, 2 down); PMID 15895390, 15949284, 18929846, 19164127, 10586028, 17442929, 12603604, 10910920 and 38 more
- DUOX1 (dual oxidase 1): ExTRI2 (2 up, 0 down); PMID 33658823, 22234502
- PRPF40A: ExTRI2; PMID 9794404
- USP16 (ubiquitin specific peptidase 16): ExTRI2 (2 up, 0 down); PMID 31888715
- KRT5: ExTRI2; PMID 32369672
- ALDH1A2: ExTRI2; PMID 18495959, 29074539
- CDA: ExTRI2; PMID 31932498
- PF4: ExTRI2; PMID 30267476
- FUT1: ExTRI2; PMID 21365246
- FZD1: ExTRI2; PMID 28276104, 20667980
- RNASE3: ExTRI2; PMID 17332440
- PSMD5: ExTRI2; PMID 22921402
- MSTN (myostatin): ExTRI2 (12 up, 3 down); PMID 24145431, 28928419, 21282204, 19218333, 24454989, 17261282, 34212132, 28556540 and 5 more
- BCL2L15: ExTRI2; PMID 23103562
- TMPRSS2: ExTRI2; PMID 35817244
- FOXC2: ExTRI2 (2 up, 0 down); PMID 25289898, 12221085
- FCRL5: ExTRI2 (2 up, 0 down); PMID 27065451
- VTN: ExTRI2; PMID 36634744, 32429996
- PAWR: ExTRI2 (2 up, 0 down); PMID 20186924, 24503536
- CUL7: ExTRI2; PMID 32252802
- MUC1: ExTRI2, NTNU Curated (5 up, 1 down); PMID 19706766, 12210742, 20962044, 38036963, 28901525, 25331202, 29807357, 36516884
- CEMIP: ExTRI2 (6 up, 0 down); PMID 22970280, 33473125, 32365591, 25366117
- CALM3: ExTRI2 (6 up, 0 down); PMID 16249517, 20164172, 7513430, 33710297, 17657162, 30388208
- DUOX2: ExTRI2 (9 up, 0 down); PMID 18523147, 23296709, 31548328, 24352801, 33658823, 22234502
- IL34 (interleukin 34): ExTRI2 (9 up, 0 down); PMID 24970360, 22039170, 31621133, 28886491, 22264405, 21181166, 25896238, 28474064
- MARVELD2: ExTRI2 (2 up, 0 down); PMID 31688605
- PANX3: ExTRI2; PMID 24917574
- CD58 (CD58 molecule): ExTRI2, TRRUST, DoRothEA_A (4 up, 0 down); PMID 9733827, 35625673
- CLDN4: ExTRI2; PMID 37643553
- MIR30C1: ExTRI2; PMID 26826240
- PRDM2: ExTRI2; PMID 20557878
- DEFB124: ExTRI2, GOA (3 up, 0 down); PMID 24955228
- TSLP: ExTRI2, TRRUST (79 up, 2 down); PMID 22270071, 29250125, 21148792, 21463955, 30924922, 17213320, 18832669, 32623837 and 59 more
- ATG14: ExTRI2; PMID 34439521
- LYPD5: ExTRI2; PMID 27278328
- DAPK3: ExTRI2; PMID 34822840
- MUC5AC: ExTRI2, TRRUST, NTNU Curated (92 up, 4 down); PMID 19841186, 24487386, 29644902, 28024734, 19852193, 29604272, 34421304, 21229383 and 58 more
- ASPN (asporin): ExTRI2; PMID 34379869
- CHIA (chitinase acidic): ExTRI2; PMID 33828480
- RAP1A (RAP1A, member of RAS oncogene family): ExTRI2 (4 up, 0 down); PMID 29764501, 35288557
- ZEB2: ExTRI2 (7 up, 2 down); PMID 28107418, 23185316, 30610554, 21389093, 17823118, 23935876, 19424592, 34421621 and 3 more
- TIAM1: ExTRI2; PMID 29067109
- RARRES2 (retinoic acid receptor responder 2): ExTRI2; PMID 28931177
- SCD: ExTRI2; PMID 16040962
- TRAF2: ExTRI2, TRRUST, SIGNOR, DoRothEA_A (16 up, 4 down); PMID 15041463, 15723831, 19392652, 9733516, 28977697, 24428989, 21524353, 25766329 and 17 more
- NOLC1: ExTRI2, TRRUST, DoRothEA_A (6 up, 0 down); PMID 21266110, 33490086
- ITGB4 (integrin subunit beta 4): ExTRI2 (2 up, 0 down); PMID 36329801, 30069025
- MADCAM1: ExTRI2, TRRUST, DoRothEA_A (10 up, 0 down); PMID 15483224, 7724598, 12003644, 19940029, 11546645, 21368655
- YWHAH: ExTRI2 (2 up, 0 down); PMID 30572915
- PLCD1: ExTRI2 (2 up, 0 down); PMID 14550290
- ZFP36: ExTRI2 (10 up, 2 down); PMID 23212617, 28287161, 19925787, 19435930, 22437419, 19654331, 30420441
- MB: ExTRI2; PMID 27404455
- TAB2: ExTRI2; PMID 34331613, 25580008
- FGFR1: ExTRI2; PMID 37867436
- IRF5: ExTRI2; PMID 25227280
- CCL13: ExTRI2, TRRUST; PMID 10049733, 22157716, 21778270
- GHRHR: ExTRI2; PMID 32123064
- SVIL: ExTRI2 (2 up, 0 down); PMID 34480249
- EDA: ExTRI2 (2 up, 0 down); PMID 31923415, 33594251
- OXTR: ExTRI2, TRRUST (9 up, 0 down); PMID 21734268, 28049625, 16569740, 16888077, 24890751, 19282364
- LPL: ExTRI2, TRRUST, DoRothEA_A (5 up, 0 down); PMID 20200316, 17644777
- RUNX3: ExTRI2 (3 up, 0 down); PMID 27793801, 26643317
- FABP4: ExTRI2 (7 up, 1 down); PMID 37553521, 11108735, 26687459, 23048071, 36070137, 26492950, 21406501
- CDH13: ExTRI2; PMID 12221085
- GLI4: ExTRI2; PMID 35838496
- ICOSLG: ExTRI2 (5 up, 0 down); PMID 33051240, 10549624, 15864782, 21768353, 34185422
- TSPO: ExTRI2 (3 up, 1 down); PMID 31510070, 29649428
- SQSTM1: ExTRI2, TRRUST (13 up, 0 down); PMID 9762895, 28222108, 29551587, 25199827, 37199240, 24683544, 32170061, 31819084 and 8 more
- MIR433: ExTRI2 (2 up, 0 down); PMID 27449086
- FUT5 (fucosyltransferase 5): ExTRI2 (2 up, 0 down); PMID 28973293
- TNFRSF18: ExTRI2 (4 up, 0 down); PMID 18832697, 24634496, 10798444
- PTGS1: ExTRI2, TRRUST (7 up, 1 down); PMID 19570036, 22449386, 19864602, 10964107, 9893042, 9680006, 9520467, 12433922 and 1 more
- RO60: ExTRI2; PMID 35909659
- AIF1: ExTRI2 (4 up, 0 down); PMID 21479220, 31461951, 29361881
- FFAR2: ExTRI2; PMID 25298143
- PLIN2: ExTRI2 (5 up, 0 down); PMID 23072373, 18854426, 26492950, 18037904
- RNLS: ExTRI2 (5 up, 0 down); PMID 33338501, 27333047, 25171187
- HSP90B1: ExTRI2 (4 up, 0 down); PMID 25803899, 23776506, 18273841
- PLA2G7: ExTRI2 (2 up, 0 down); PMID 25836672, 26018800, 32949605
- EBP: ExTRI2 (3 up, 0 down); PMID 9212164
- NOS2: ExTRI2, TRRUST, TFactS, GEREDB, NTNU Curated, Pavlidis2021, DoRothEA_A (1255 up, 64 down); PMID 15350552, 17081374, 17720813, 18057724, 11438703, 15170030, 16283237, 16318585 and 1148 more
- C5AR1: ExTRI2 (2 up, 0 down); PMID 33197304, 37323177
- CRHR1 (corticotropin releasing hormone receptor 1): ExTRI2, TRRUST, GEREDB, DoRothEA_A (4 up, 0 down); PMID 20233629
- C2CD4A: ExTRI2; PMID 15527968
- CLIC4: ExTRI2; PMID 15695400
- YWHAZ: ExTRI2 (2 up, 0 down); PMID 17409430, 12640121
- CNR1: ExTRI2 (3 up, 0 down); PMID 18287809, 21525939, 25704169
- TSC2: ExTRI2; PMID 21987722
- MICA: ExTRI2, TRRUST, GEREDB, DoRothEA_A (3 up, 0 down); PMID 15494508, 22170063, 10852384, 30013574, 25921632, 36754452, 17405908
- TXK: ExTRI2 (3 up, 0 down); PMID 33989707, 10574981, 33137650
- SRC: ExTRI2 (4 up, 0 down); PMID 28502904, 19926394, 32397672, 23220195, 30713566, 20129247
- EGFR: ExTRI2, HTRI, TRRUST, TFactS, NTNU Curated, DoRothEA_A (28 up, 0 down); PMID 14678988, 17881446, 12469217, 27573547, 20410275, 32881844, 26895469, 31841993 and 21 more
- CTSS (cathepsin S): ExTRI2 (3 up, 0 down); PMID 36982499, 34208434
- TNFRSF6B: ExTRI2 (9 up, 0 down); PMID 31229617, 19050262, 30587127, 29057478, 19039087
- NEURL3: ExTRI2; PMID 35792897
- CCR6: ExTRI2; PMID 25201147
- ETV6: ExTRI2; PMID 35306921
- PRMT7: ExTRI2; PMID 35288557
- P2RY12: ExTRI2 (2 up, 0 down); PMID 35241769, 34748820
- TRPA1: ExTRI2 (3 up, 0 down); PMID 36847817, 28240277, 33805042
- ERAP2: ExTRI2, TRRUST; PMID 20103633
- MMP1: ExTRI2, TRRUST, GEREDB (124 up, 7 down); PMID 16278291, 16385502, 11376631, 16210649, 12483727, 12133815, 22529935, 23775082 and 99 more
- NFKB1: ExTRI2, HTRI, TRRUST, GEREDB, DoRothEA_A (28 up, 4 down); PMID 14570916, 19469019, 20596645, 16135789, 9417120, 11112449, 30828084, 1740105 and 33 more
- SNHG14: ExTRI2; PMID 33505213
- GRN: ExTRI2 (3 up, 1 down); PMID 29031143, 31454754, 16873554
- TPO: ExTRI2 (3 up, 0 down); PMID 23064013, 30186235, 29407436
- BCAR1: ExTRI2; PMID 23287717
- TM7SF2: ExTRI2; PMID 23935851
- HSD11B2: ExTRI2, TRRUST, TFactS, NTNU Curated, DoRothEA_A (4 up, 4 down); PMID 15659537, 20427719
- PTGER3: ExTRI2 (2 up, 0 down); PMID 25333975, 36900191
- ANKRD2 (ankyrin repeat domain 2): ExTRI2 (2 up, 0 down); PMID 20442316
- EGLN1: ExTRI2; PMID 25635047
- DLL4: ExTRI2 (3 up, 0 down); PMID 31165736, 26766040, 26712946
- SLC5A3: ExTRI2; PMID 10794675, 9820807
- AKIRIN2: ExTRI2; PMID 35413928
- NKX3-1: ExTRI2; PMID 26046794, 20388792
- FOXP3: ExTRI2, TRRUST, IntAct, NTNU Curated (41 up, 10 down); PMID 20462637, 23178569, 26365427, 20064450, 21268019, 21508258, 19701891, 22576743 and 30 more
- EHD1 (EH domain containing 1): ExTRI2; PMID 29549343
- PRL: ExTRI2 (2 up, 0 down); PMID 16254029, 12221085
- PTGDS: ExTRI2, TRRUST, TFactS (4 up, 0 down); PMID 19094210, 22043816
- P4HA2: ExTRI2; PMID 31278071
- CCL8: ExTRI2 (5 up, 1 down); PMID 36136589, 31229524, 31263103, 33741452, 17386409, 21778270
- TNFSF10: ExTRI2, TRRUST, CytReg, GEREDB, DoRothEA_A (40 up, 6 down); PMID 11544302, 20542572, 21243522, 12615723, 11553609, 20150555, 35265081, 17892398 and 22 more
- TLR8: ExTRI2; PMID 25919455, 32278547
- AGTRAP: ExTRI2 (4 up, 0 down); PMID 20554912, 24218433
- SOST: ExTRI2 (6 up, 0 down); PMID 24446199, 30735798, 29377313
- CXCR5: ExTRI2, NTNU Curated (7 up, 0 down); PMID 21677778, 21469117, 32802892, 9786883, 35273149, 24732574, 25786345, 27909439
- ADRB2 (adrenoceptor beta 2): ExTRI2 (2 up, 0 down); PMID 11597920
- CTNNB1: ExTRI2 (14 up, 9 down); PMID 25175023, 24712725, 21610149, 26996564, 20199390, 31487049, 28731277, 26060255 and 14 more
- KRT19: ExTRI2; PMID 26566868
- HAMP: ExTRI2 (10 up, 2 down); PMID 16494782, 19652026, 21685415, 37625604, 23028567, 27667162, 33835366, 27999284 and 7 more
- TNFSF15: ExTRI2, IntAct, CytReg (12 up, 2 down); PMID 23642711, 15702971, 19815424, 19251437, 27492902, 19839006, 28187446, 32114412
- GRK2: ExTRI2; PMID 24036448
- RNF183 (ring finger protein 183): ExTRI2 (2 up, 1 down); PMID 35715412, 35121737
- TLR9: ExTRI2, TRRUST, NTNU Curated (18 up, 9 down); PMID 25194054, 15294971, 31966819, 20980631, 11972630, 15790521, 28288138, 26339055 and 12 more
- AXL: ExTRI2; PMID 17440102
- IL1A: ExTRI2, TRRUST, CytReg, DoRothEA_A (72 up, 10 down); PMID 17612514, 27076634, 27371733, 21131967, 23195252, 21106671, 8052854, 31354715 and 79 more
- COL5A1: ExTRI2; PMID 34687046
- SRPK1: ExTRI2; PMID 34964567
- CCL28: ExTRI2 (6 up, 0 down); PMID 15246961, 16581045, 31557129, 16290206, 16433680
- TRAF5: ExTRI2; PMID 20161788, 15914563, 27182285
- WNT1: ExTRI2, NTNU Curated (4 up, 0 down); PMID 18461473, 29065410, 16228287
- CYP19A1: ExTRI2, TRRUST, TFactS, DoRothEA_A (10 up, 8 down); PMID 15459115, 18519709, 33776924, 23485457, 23880231, 17049843, 31992765, 21372033 and 2 more
- ALX4: ExTRI2; PMID 33304758
- PRKCQ (protein kinase C theta): ExTRI2 (2 up, 0 down); PMID 35447530
- HLA-DRB4: ExTRI2 (2 up, 0 down); PMID 17143496, 27110557
- IGLV2-8: ExTRI2; PMID 20616314
- MIR10B: ExTRI2 (2 up, 0 down); PMID 30844757
- PODXL (podocalyxin like): ExTRI2; PMID 35930100
- MYCN: ExTRI2 (3 up, 0 down); PMID 24213573, 29581860, 20025076
- ACSS3: ExTRI2; PMID 37920878
- LGI3: ExTRI2; PMID 31627033, 25648289
- HOXA10: ExTRI2; PMID 35553652
- ACE2 (angiotensin converting enzyme 2): ExTRI2 (6 up, 3 down); PMID 34171382, 32913304, 33747178, 34867400, 35817244, 32463098
- PDGFRA: ExTRI2 (6 up, 0 down); PMID 19648113, 35365618, 20617572, 20583210
- BATF: ExTRI2 (4 up, 0 down); PMID 36982699, 10429136, 15226448, 11279141
- MIR182: ExTRI2 (4 up, 0 down); PMID 25906011, 28122586
- CCR2: ExTRI2, TRRUST (14 up, 2 down); PMID 19156404, 26799633, 22207688, 24344240, 19166999, 35834956, 29258824, 28409543 and 5 more
- CCR7: ExTRI2, TRRUST, DoRothEA_A (31 up, 0 down); PMID 11830455, 19164127, 22158872, 12676792, 12208876, 17337767, 15226448, 21071608 and 17 more
- IL1RN: ExTRI2, TRRUST, TFactS, CytReg, DoRothEA_A (20 up, 0 down); PMID 20032313, 16553947, 9185517, 31865314, 17316994, 9727052, 12423202, 16572457 and 6 more
- AQP4: ExTRI2 (9 up, 0 down); PMID 26546505, 32182968, 35260880, 35982135, 26119880, 21204635, 35088218
- PTK2: ExTRI2 (18 up, 2 down); PMID 20006625, 15157737, 24486402, 27573547, 21269258, 23318455, 22934705, 23533599 and 11 more
- IL37: ExTRI2 (6 up, 0 down); PMID 25541254, 32104716, 29862305, 30425977, 28322860, 23050001, 28041935
- MIR30B: ExTRI2 (3 up, 0 down); PMID 30522932, 24178239, 20144951
- TRIM52: ExTRI2; PMID 29089476
- ESM1: ExTRI2; PMID 24340011
- IL23R: ExTRI2; PMID 29935220
- AKT3: ExTRI2; PMID 31383783
- AKR1B1 (aldo-keto reductase family 1 member B): ExTRI2, TFactS (10 up, 0 down); PMID 14576180, 18588981, 18325349, 10075698, 15928807, 21355597
- PYCARD: ExTRI2 (4 up, 0 down); PMID 16715133, 35714510, 30333752, 22295065
- BECN1: ExTRI2, NTNU Curated (21 up, 3 down); PMID 19289499, 19458474, 24316970, 21567392, 25239807, 25895124, 37442494, 22899934 and 19 more
- ACTA1: ExTRI2 (10 up, 1 down); PMID 18790992, 31088682, 36852808, 28339089, 37394155, 36615756, 25749779, 36442621 and 4 more
- BCL2L12: ExTRI2; PMID 17431130
- NR3C2 (nuclear receptor subfamily 3 group C member 2): ExTRI2 (2 up, 1 down); PMID 30769772, 36337050, 11097174
- AIRE: ExTRI2, GEREDB (5 up, 0 down); PMID 17039258, 10203942, 26364592, 26643138, 27011037
- SLC27A4: ExTRI2; PMID 28304381
- KRT14: ExTRI2; PMID 9495317, 9652737, 26566868
- POU2F2: ExTRI2, TRRUST (6 up, 0 down); PMID 9360945, 26361887, 23293002, 23241883, 16709832, 23989979, 18544347, 26019213 and 1 more
- KDM2B (lysine demethylase 2B): ExTRI2; PMID 21252908
- FOXC1: ExTRI2 (3 up, 0 down); PMID 28629477, 22249250
- ALPP: ExTRI2 (9 up, 4 down); PMID 24810405, 16728240, 29442020, 20004646, 25798067, 35062861, 32722241, 22738794 and 2 more
- KCNJ8: ExTRI2; PMID 19959479
- CTSK: ExTRI2 (12 up, 2 down); PMID 15381721, 35082271, 26760306, 31937805, 21960547, 38014468, 29908722, 16267019 and 2 more
- NKX2-1: ExTRI2; PMID 30186235
- AIM2 (absent in melanoma 2): ExTRI2 (4 up, 0 down); PMID 29844574, 29510138, 34006824, 36417102, 27058421
- MIR4255: ExTRI2; PMID 31711985
- ACIN1: ExTRI2; PMID 19615784
- CXCL12: ExTRI2, TRRUST, CytReg, GEREDB (28 up, 4 down); PMID 17530707, 16166627, 15470505, 20923761, 29909021, 23311761, 23042611, 25043127 and 19 more
- ST8SIA1: ExTRI2 (4 up, 0 down); PMID 29698439, 23626833
- REXO2: ExTRI2; PMID 19502793, 34632498
- EIF2AK2: ExTRI2, GEREDB (6 up, 0 down); PMID 9333018, 22873641, 34274364, 26906558, 23946454, 10373514, 9029159
- NCALD: ExTRI2; PMID 37770991
- CCNE2: ExTRI2; PMID 23181557
- LUM: ExTRI2; PMID 16565384
- HK3: ExTRI2; PMID 33980323
- PRKAB1: ExTRI2; PMID 20077420
- IFITM1: ExTRI2 (7 up, 0 down); PMID 31520792, 34022283, 20847954, 31910882
- INHBA: ExTRI2 (2 up, 0 down); PMID 25432175, 19369349, 33374641
- MIR4505: ExTRI2; PMID 29115487
- LTBP2 (latent transforming growth factor beta binding protein 2): ExTRI2; PMID 37382472
- PFKM: ExTRI2; PMID 32156725
- PROKR2: ExTRI2 (2 up, 0 down); PMID 21224062
- CPB2: ExTRI2; PMID 22217421
- APOB: ExTRI2; PMID 26059504
- CASP8: ExTRI2, GEREDB (6 up, 4 down); PMID 12615723, 20154269, 25791937, 20593956, 12219002, 34356509, 28779128, 9733516 and 6 more
- DEFB4A: ExTRI2, HTRI, TRRUST, GEREDB (123 up, 0 down); PMID 12682256, 11207625, 18556347, 21501152, 25481183, 11781391, 26480200, 19523197 and 68 more
- SNAI2 (snail family transcriptional repressor 2): ExTRI2, GEREDB (20 up, 5 down); PMID 19389392, 30727918, 34885061, 33311454, 28107418, 24894673, 34445544, 20509143 and 17 more
- LTA: ExTRI2, TFactS, GEREDB, DoRothEA_A (13 up, 0 down); PMID 19126379, 20181891, 9541585, 2104232, 22354988, 19003818, 30696620, 15955450 and 7 more
- ADAM17: ExTRI2 (8 up, 0 down); PMID 30709842, 26514426, 37185939, 24196392, 15647744, 17999917
- ATL1: ExTRI2; PMID 26940740
- IL7R: ExTRI2, HTRI (8 up, 0 down); PMID 18226221, 27821177, 24550492, 24799710, 15722553, 37368952
- NLRP1: ExTRI2 (9 up, 0 down); PMID 32922182, 37043073, 28092085, 30286036, 30560913
- TNFRSF13C: ExTRI2, TRRUST (11 up, 0 down); PMID 20025535, 21515993, 20230666, 21607696, 21915344, 21744373, 23374270, 34159680
- FGF2: ExTRI2 (31 up, 2 down); PMID 23232059, 22872788, 31088682, 15142448, 23331079, 22323467, 18234850, 26811540 and 14 more
- ELK1: ExTRI2 (5 up, 0 down); PMID 15314185, 17724016, 20554912, 18752500, 25004251
- PDGFRB: NTNU Curated; PMID 19763735
- VEGFA: ExTRI2, TRRUST, DoRothEA_A (335 up, 28 down); PMID 15856023, 16684540, 17407600, 18056465, 15517885, 12160329, 17673602, 18184402 and 363 more
- IL2RA (interleukin 2 receptor subunit alpha): ExTRI2, TRRUST, TFactS, NTNU Curated, DoRothEA_A (49 up, 2 down); PMID 11781710, 9135552, 8455627, 7636248, 23144749, 8430069, 19064727, 8475098 and 44 more
- IDH2: ExTRI2; PMID 36574188
- YTHDF2: ExTRI2 (3 up, 0 down); PMID 37236197, 37478827, 35120571, 30875984
- IL17RA: ExTRI2; PMID 21659501
- TERT (telomerase reverse transcriptase): ExTRI2, TRRUST, TFactS (15 up, 1 down); PMID 18541630, 26389665, 21236599, 26588470, 21106948, 23379415, 35385822, 10970902 and 4 more
- MDM4 (MDM4 regulator of p53): ExTRI2; PMID 22338177, 36337050
- UGT1A1: ExTRI2 (3 up, 8 down); PMID 23130636, 34536821, 27060662, 21983082
- NFAT5: ExTRI2 (2 up, 0 down); PMID 28356704, 36068919, 24043824
- SUMO4: NTNU Curated; PMID 19222990
- MCM2: ExTRI2 (2 up, 0 down); PMID 33109220, 37658445
- TCF4: ExTRI2; PMID 37185280
- FOXK2: ExTRI2; PMID 31281520
- KRT1: ExTRI2; PMID 21068754
- TRAF6: ExTRI2 (10 up, 1 down); PMID 21998133, 34381441, 23794009, 29758494, 32436333, 22972459, 24967703, 18947405 and 15 more
- POLB: ExTRI2 (2 up, 0 down); PMID 19491276
- FADD: ExTRI2 (2 up, 0 down); PMID 28779128, 25123132
- ENAH: ExTRI2 (6 up, 0 down); PMID 36711751, 37024946
- SLFN12: ExTRI2 (3 up, 0 down); PMID 17434208, 37215993
- CXCL3: ExTRI2, TFactS, CytReg, DoRothEA_A (116 up, 4 down); PMID 15722553, 33609307, 11259370, 15132979, 14597166, 22144489, 18199646, 29643149 and 93 more
- ANXA1: ExTRI2 (3 up, 1 down); PMID 22613333, 28285358, 29705927, 18684973
- TREM1: ExTRI2, NTNU Curated (2 up, 0 down); PMID 22890222, 28303091, 24012964, 33045564, 36160910
- DGAT2: ExTRI2; PMID 36096355
- KITLG: ExTRI2, CytReg (6 up, 3 down); PMID 14563684, 23861869, 30841931, 19197368, 29694505, 14662725
- RICTOR: ExTRI2 (2 up, 0 down); PMID 26500094
- REL (REL proto-oncogene, NF-kB subunit): ExTRI2, TFactS (8 up, 2 down); PMID 21734074, 7935451, 11907233, 8241021, 25472883, 27649781, 29464041, 18334025 and 2 more
- SLC22A4: ExTRI2; PMID 17142562
- PCDHB17P: ExTRI2; PMID 34350110
- F2RL1: ExTRI2; PMID 21871560
- DDX20: ExTRI2; PMID 25083991
- PPP1R14A: ExTRI2 (5 up, 0 down); PMID 23275439, 25031021
- HBG1: ExTRI2; PMID 24314748
- IRF1: ExTRI2, TRRUST, TFactS, GEREDB, Pavlidis2021, DoRothEA_A (34 up, 1 down); PMID 18694960, 12077266, 17274000, 12595462, 11739238, 15659797, 27923823, 34248923 and 32 more
- NEAT1: ExTRI2 (4 up, 0 down); PMID 29788922, 29138341, 30362505
- CXCL9: ExTRI2, TFactS, CytReg, GEREDB (35 up, 1 down); PMID 19157479, 12403783, 17274000, 20119859, 12946268, 15154616, 22676364, 12226082 and 14 more
- NPHS1: ExTRI2 (4 up, 2 down); PMID 21980157, 31638199, 29115406, 25411248, 28228401, 26160339
- IGFBP3: ExTRI2 (3 up, 1 down); PMID 27766462, 27563882, 31513316
- MSX2 (msh homeobox 2): ExTRI2 (4 up, 0 down); PMID 20004646, 20440096
- FYN: ExTRI2; PMID 32998341
- STS: ExTRI2 (4 up, 0 down); PMID 33391484, 31903272, 31338007
- NOS3 (nitric oxide synthase 3): ExTRI2, HTRI, TRRUST, DoRothEA_A (27 up, 22 down); PMID 18397880, 17081374, 17644577, 24769202, 32702443, 11996947, 23266106, 16157693 and 29 more
- PANX1 (pannexin 1): ExTRI2; PMID 32312847
- PELI1: ExTRI2 (2 up, 0 down); PMID 20167875, 29860626, 36646143
- PTGES: ExTRI2, TRRUST (23 up, 1 down); PMID 17928629, 12860389, 20546888, 20398340, 32094439, 29440395, 28711625, 23439561 and 11 more
- BMP6: ExTRI2; PMID 24518599
- NGB: ExTRI2, NTNU Curated (6 up, 0 down); PMID 22239089, 30010125, 23190172
- LGALS3BP: ExTRI2 (3 up, 0 down); PMID 19017490, 22447108, 33257747
- CREB3: ExTRI2, TRRUST (3 up, 0 down); PMID 17296613, 25077563
- CRP: ExTRI2, HTRI, TRRUST, NTNU Curated, DoRothEA_A (44 up, 2 down); PMID 18684932, 12667216, 17704137, 17513780, 16116232, 20119859, 36946778, 30633345 and 21 more
- CLSPN (claspin): ExTRI2; PMID 20657549, 35334531
- FXYD5: ExTRI2; PMID 31867269, 18263667
- MALAT1: ExTRI2 (3 up, 0 down); PMID 27434861, 31042084, 30940658, 31639408, 25844669
- ACP3 (acid phosphatase 3): ExTRI2 (2 up, 0 down); PMID 15240830, 23698773
- CXCR1: ExTRI2 (6 up, 1 down); PMID 24770886, 17533374, 37567327, 37207443, 32248596, 29256349, 22157716
- SOX9: ExTRI2, NTNU Curated (14 up, 6 down); PMID 19254740, 23592398, 27373423, 35327626, 31919137, 34445544, 30915623, 20079164 and 12 more
- NRF1: ExTRI2, TRRUST, NTNU Curated, Pavlidis2021 (7 up, 0 down); PMID 20587593, 36738378, 29801148, 38023353
- ST3GAL3: ExTRI2; PMID 21165949
- QPCT: ExTRI2 (2 up, 0 down); PMID 23183267, 28739588, 31534544
- MIR150: ExTRI2 (2 up, 0 down); PMID 32360624, 26935950
- MIR130A: ExTRI2 (7 up, 1 down); PMID 27040383, 25595716, 24885472, 28800130, 20144951
- MAFK: ExTRI2; PMID 25059280
- SLC5A5: ExTRI2 (3 up, 2 down); PMID 32049985, 30186235, 29407436, 23819433
- MIR494: ExTRI2; PMID 28427186
- CACNA1H: ExTRI2; PMID 25573237
- ANXA2 (annexin A2): ExTRI2; PMID 31695759, 22069124
- STC1: ExTRI2, NTNU Curated (8 up, 0 down); PMID 18652825, 23382863, 22493143, 27461417, 30187766, 26729791, 25816401, 37158903
- STK39: ExTRI2, TRRUST (8 up, 0 down); PMID 18787102, 19343169, 35272484
- TAB3: ExTRI2 (6 up, 0 down); PMID 31938423, 36138344, 29156532, 24565101, 26747895, 33747285, 37203408, 25580008
- MIR378A: ExTRI2; PMID 35257359
- AR: ExTRI2, TRRUST, TFactS, GEREDB, DoRothEA_A (23 up, 10 down); PMID 15517885, 16619263, 14715080, 12165860, 14576180, 26152187, 19628766, 17975021 and 23 more
- UCHL1: ExTRI2 (10 up, 7 down); PMID 23567262, 25976522, 21210816, 22726800, 33745956, 31811410, 35048805, 28726275 and 2 more
- NPC2: ExTRI2 (2 up, 0 down); PMID 30091016
- CLDN1: ExTRI2 (5 up, 4 down); PMID 29524521, 28292027, 29635128, 25562426, 37526282, 25959385, 37761113, 27487982 and 2 more
- CREB3L3: ExTRI2; PMID 25873397
- MIR802: ExTRI2 (2 up, 0 down); PMID 24867318, 30074824
- SNORD95: ExTRI2; PMID 11581383
- ALOX15: ExTRI2 (2 up, 0 down); PMID 27594770, 11225735
- SERPINB3: ExTRI2 (3 up, 0 down); PMID 33110054, 37503556
- HMGA2 (high mobility group AT-hook 2): ExTRI2 (2 up, 0 down); PMID 31234706, 35838559
- CFD: ExTRI2; PMID 26687459
- IL2: ExTRI2, TRRUST, TFactS, CytReg, DoRothEA_A (128 up, 11 down); PMID 11035116, 18207244, 19968887, 7623820, 7957556, 9233628, 11145913, 12027419 and 162 more
- PSME3: ExTRI2; PMID 26776519
- ZBP1: ExTRI2; PMID 26648291
- PPBP: ExTRI2; PMID 16687566
- CXCL1: ExTRI2, TRRUST, TFactS, CytReg, DoRothEA_A (82 up, 4 down); PMID 10530453, 15958549, 11112786, 16040075, 7479086, 16617094, 25734337, 16799643 and 81 more
- MIR99B: ExTRI2 (2 up, 0 down); PMID 33109608
- MMP15: ExTRI2; PMID 27046058
- LAMA3: ExTRI2 (2 up, 0 down); PMID 38049664, 31154396
- TRPC1: ExTRI2, TRRUST (14 up, 0 down); PMID 16709572, 28583863, 29150520, 12855710, 17289052, 21546578, 19394384
- SULT1B1: ExTRI2 (3 up, 0 down); PMID 21415525
- MIR107: ExTRI2; PMID 37300691
- PPP1R1A: ExTRI2; PMID 19477908
- CASR: ExTRI2 (2 up, 0 down); PMID 33259138, 24176760, 27563892
- SSR4: ExTRI2; PMID 29908722
- MAP1LC3A: ExTRI2 (2 up, 0 down); PMID 25239807, 19646415
- E2F2: ExTRI2; PMID 37313303
- TNFAIP6: ExTRI2 (2 up, 0 down); PMID 37201873, 24646687
- IL23A: ExTRI2, TRRUST, CytReg, NTNU Curated, DoRothEA_A (94 up, 1 down); PMID 17569750, 17707233, 17982049, 19592489, 17182554, 20228197, 19624579, 18375954 and 43 more
- BIRC3: ExTRI2, HTRI, TRRUST, SIGNOR, NTNU Curated, DoRothEA_A (135 up, 6 down); PMID 18226221, 10733571, 11297551, 11880364, 12010810, 19343319, 15231833, 15723831 and 176 more
